Pathway figure: A New Framework for Understanding IRES-mediated Translation
Paper: A New Framework for Understanding IRES-mediated Translation. Anton A. Komar, et al. Gene. ;502(2):75-86. PMC3361623, F3
Possible Homo sapiens genes, matched automatically to the figure's text: HLA-DRB1, EIF2D, DENR, EIF2A
Possible Mus musculus genes, matched automatically to the figure's text: gp, Eif2d, Denr, Eif2a

Caption: Pictured above are five potential pathways for the initiation of protein synthesis, the pathway on the left being a simplified version of that seen in for cap-dependent translation. The details featured are the sequence in which the mRNA and initiating tRNA are bound to the ribosome, when subunit joining occurs and whether the binding of the initiating tRNA might be through eIF2 (the most likely) or through some other protein (less likely). The complete set of initiation factors or elongation factors necessary for any of the particular events remains to be determined in the case of cellular IRES containing mRNAs and has only been worked out for a few viral mRNAs.
